MNXR180761: digalactosyl-diacylglycerol galactohydrolase (18:2(9Z,12Z)/16:3(4Z,7Z,10Z))

Reaction: D-galactose + Monogalactosyldiacylglycerol (1-(9Z,12Z)-octadecadienoyl,2-(4Z,7Z,10Z)-hexadecatrienoyl, 18:2(9Z,12Z)/16:3(4Z,7Z,10Z)) = Digalactosyldiacylglycerol (1-(9Z,12Z)-octadecadienoyl,2-(4Z,7Z,10Z)-hexadecatrienoyl, 18:2(9Z,12Z)/16:3(4Z,7Z,10Z)) + H2O
Not balanced or not checked.
Compounds:
- D-galactose (MNXM1108176; chebi:4139), C6H12O6, charge 0, SMILES OC[C@H]1OC(O)[C@H](O)[C@@H](O)[C@H]1O
- Monogalactosyldiacylglycerol (1-(9Z,12Z)-octadecadienoyl,2-(4Z,7Z,10Z)-hexadecatrienoyl, 18:2(9Z,12Z)/16:3(4Z,7Z,10Z)) (MNXM146290; biggM:mgdg1829Z12Z1634Z7Z10Z)
- Digalactosyldiacylglycerol (1-(9Z,12Z)-octadecadienoyl,2-(4Z,7Z,10Z)-hexadecatrienoyl, 18:2(9Z,12Z)/16:3(4Z,7Z,10Z)) (MNXM146273; biggM:dgdg1829Z12Z1634Z7Z10Z)
- H2O (WATER; mnx:WATER), H2O, charge 0, SMILES [H]O[H]

The same reaction in each source database:
- ModelSEED rxn34907 (digalactosyl-diacylglycerol galactohydrolase (18:2(9Z,12Z)/16:3(4Z,7Z,10Z)); R_DGDGGH1829Z12Z1634Z7Z10Z): H2O + Digalactosyldiacylglycerol (1-(9Z,12Z)-octadecadienoyl,2-(4Z,7Z,10Z)-hexadecatrienoyl, 18:2(9Z,12Z)/16:3(4Z,7Z,10Z)) = Galactose + Monogalactosyldiacylglycerol (1-(9Z,12Z)-octadecadienoyl,2-(4Z,7Z,10Z)-hexadecatrienoyl, 18:2(9Z,12Z)/16:3(4Z,7Z,10Z))
